Organism: Homo sapiens
Source: DIANA-TarBase

Experimentally supported targets (10):
PSMA4, DMTF1, OAS3, PLLP, POLR1A, TAF8, LTA, IRF4, GTF2E2, GPBP1L1

microRNA: hsa-miR-1273g-3p
